Pathway: L-phenylalanine biosynthesis
Organism: Buchnera aphidicola subsp. Baizongia pistaciae (strain Bp)

Class: Amino-acid biosynthesis

Sub-pathway: phenylpyruvate from prephenate
Step 1 of 1: Bifunctional chorismate mutase/prephenate dehydratase, gene pheA (bbp_355), UniProt Q89AE5, EC 5.4.99.5, 4.2.1.51
  chorismate = prephenate [RHEA:13897]
  prephenate + H(+) = 3-phenylpyruvate + CO2 + H2O [RHEA:21648]
  Location: Cytoplasm
  Evidence for the pathway: by similarity
